Organism: Homo sapiens
Source: CollecTRI2
Regulator class: candidate transcription cofactor
Content: signed links from curated resources and from text mining of abstracts (ExTRI2); counts in brackets are statements of an increase or a decrease

Activated targets (70):
- MMP3 (matrix metallopeptidase 3): ExTRI2 (4 up, 0 down); PMID 19035520, 37085626, 20105291, 26360647
- EFNA1 (ephrin A1): ExTRI2 (2 up, 0 down); PMID 24103748
- CXCL2 (C-X-C motif chemokine ligand 2): ExTRI2; PMID 29158436
- SELL (selectin L): ExTRI2; PMID 12626582
- PRNP (prion protein (Kanno blood group)): ExTRI2; PMID 9168960
- TJP1 (tight junction protein 1): ExTRI2; PMID 24041228
- RAB10 (RAB10, member RAS oncogene family): ExTRI2; PMID 24825356
- TNF (tumor necrosis factor): ExTRI2 (14 up, 3 down); PMID 28951356, 26608915, 35891712, 31941549, 27176480, 17767165, 25848057, 24357461 and 6 more
- ADAMTS5 (ADAM metallopeptidase with thrombospondin type 1 motif 5): ExTRI2 (2 up, 0 down); PMID 19035520, 20105291
- CCL2 (C-C motif chemokine ligand 2): ExTRI2 (8 up, 0 down); PMID 16573830, 25271853, 26245312, 31322196, 25848057, 22127564, 28969686, 32174780
- CD40 (CD40 molecule): ExTRI2; PMID 30381127
- LY96 (lymphocyte antigen 96): ExTRI2; PMID 26165843
- CXCL10 (C-X-C motif chemokine ligand 10): ExTRI2 (9 up, 0 down); PMID 25342131, 28951356, 28074060
- CXCL8 (C-X-C motif chemokine ligand 8): ExTRI2 (11 up, 0 down); PMID 21961943, 36932197, 25271853, 31322196, 22127564, 32174780, 23977231, 30558665
- VEGFA (vascular endothelial growth factor A): ExTRI2 (6 up, 0 down); PMID 31746424, 32319548, 36932197, 34657351
- CCL3 (C-C motif chemokine ligand 3): ExTRI2; PMID 26360647
- MYD88 (MYD88 innate immune signal transduction adaptor): ExTRI2; PMID 33613176
- TLR4 (toll like receptor 4): ExTRI2 (11 up, 0 down); PMID 33613176, 17767165, 21337316, 32903598, 19451397, 26165843, 24532576, 25449673 and 1 more
- ADAMTS1 (ADAM metallopeptidase with thrombospondin type 1 motif 1): ExTRI2; PMID 20105291
- IL18 (interleukin 18): ExTRI2; PMID 36429008
- CXCL1 (C-X-C motif chemokine ligand 1): ExTRI2; PMID 24825356
- FCGR1A (Fc gamma receptor Ia): ExTRI2 (2 up, 0 down); PMID 20662072
- ID3 (inhibitor of DNA binding 3): ExTRI2 (3 up, 0 down); PMID 26135667
- IL16 (interleukin 16): ExTRI2 (3 up, 0 down); PMID 21961943
- ICAM1 (intercellular adhesion molecule 1): ExTRI2 (2 up, 0 down); PMID 27849448, 16573830
- VCAM1 (vascular cell adhesion molecule 1): ExTRI2; PMID 16573830
- ANXA2 (annexin A2): ExTRI2; PMID 24825356
- IL1B (interleukin 1 beta): ExTRI2 (17 up, 0 down); PMID 31605018, 36429008, 36117020, 31091351, 25271853, 24470119, 27176480, 26632637 and 4 more
- SOCS3 (suppressor of cytokine signaling 3): ExTRI2; PMID 26296369
- TGFB1 (transforming growth factor beta 1): ExTRI2; PMID 36299239
- FCGR3A (Fc gamma receptor IIIa): ExTRI2 (2 up, 0 down); PMID 20662072
- MMP7 (matrix metallopeptidase 7): ExTRI2 (3 up, 0 down); PMID 26137102, 35116509
- PTGS2 (prostaglandin-endoperoxide synthase 2): ExTRI2; PMID 33530496
- MPO (myeloperoxidase): ExTRI2; PMID 35331340
- MTOR (mechanistic target of rapamycin kinase): ExTRI2; PMID 24670043
- MUC5AC (mucin 5AC, oligomeric mucus/gel-forming): ExTRI2 (3 up, 0 down); PMID 24975020, 29906464
- VIM (vimentin): ExTRI2; PMID 24825356
- ITGB1 (integrin subunit beta 1): ExTRI2; PMID 36979814
- FN1 (fibronectin 1): ExTRI2; PMID 36299239
- RELA (RELA proto-oncogene, NF-kB subunit): ExTRI2; PMID 33613176
- CMA1 (chymase 1): ExTRI2; PMID 24825356
- IVL (involucrin): ExTRI2 (2 up, 0 down); PMID 27081264
- ADAMTS4 (ADAM metallopeptidase with thrombospondin type 1 motif 4): ExTRI2 (2 up, 0 down); PMID 19035520, 20105291
- CX3CL1 (C-X3-C motif chemokine ligand 1): ExTRI2; PMID 28969686
- CASP1 (caspase 1): ExTRI2; PMID 37527815
- ITGAM (integrin subunit alpha M): ExTRI2 (2 up, 0 down); PMID 12626582, 7738161
- CD86 (CD86 molecule): ExTRI2 (2 up, 0 down); PMID 30381127, 22144572
- S100A9 (S100 calcium binding protein A9): ExTRI2 (4 up, 2 down); PMID 26137102, 23626736, 9570563, 25485702, 33361205, 15331440, 21487906, 26717306 and 1 more
- TMSB4X (thymosin beta 4 X-linked): ExTRI2; PMID 24825356
- IRF3 (interferon regulatory factor 3): ExTRI2; PMID 25342131
- RAB14 (RAB14, member RAS oncogene family): ExTRI2; PMID 24041785
- CD80 (CD80 molecule): ExTRI2 (2 up, 0 down); PMID 22144572, 30381127
- BGN (biglycan): ExTRI2; PMID 24825356
- IL10 (interleukin 10): ExTRI2 (6 up, 0 down); PMID 24532576, 27312849, 29933628
- CD274 (CD274 molecule): ExTRI2 (4 up, 0 down); PMID 32198140, 26438270
- SAA3P (serum amyloid A3, pseudogene): ExTRI2; PMID 18820689
- MMP2 (matrix metallopeptidase 2): ExTRI2 (3 up, 2 down); PMID 17328245, 19035520, 25236491
- RAB7B (RAB7B, member RAS oncogene family): ExTRI2; PMID 24041785
- IL13 (interleukin 13): ExTRI2; PMID 21142608
- MMP9 (matrix metallopeptidase 9): ExTRI2 (4 up, 0 down); PMID 19035520, 35116509, 37527815
- ITGA5 (integrin subunit alpha 5): ExTRI2; PMID 24041228
- NLRP3 (NLR family pyrin domain containing 3): ExTRI2 (2 up, 0 down); PMID 36429008, 23977231
- MMP13 (matrix metallopeptidase 13): ExTRI2 (3 up, 0 down); PMID 19035520, 20105291, 18055478
- GSN (gelsolin): ExTRI2; PMID 24825356
- IL6 (interleukin 6): ExTRI2 (22 up, 3 down); PMID 36700196, 28951356, 23619188, 16573830, 27312849, 31322196, 35891712, 31941549 and 10 more
- CLEC4E (C-type lectin domain family 4 member E): ExTRI2 (2 up, 0 down); PMID 32080297
- CXCL3 (C-X-C motif chemokine ligand 3): ExTRI2 (2 up, 0 down); PMID 24333183, 23241281
- SERPINA1 (serpin family A member 1): ExTRI2; PMID 24825356
- MMP12 (matrix metallopeptidase 12): ExTRI2; PMID 35116509
- IL17A (interleukin 17A): ExTRI2; PMID 23619188

Repressed targets (20):
- ACAN (aggrecan): ExTRI2; PMID 20105291, 22127564
- AGER (advanced glycosylation end-product specific receptor): ExTRI2 (1 up, 1 down); PMID 30207227, 18403730, 28637501, 26920052
- AKT1 (AKT serine/threonine kinase 1): ExTRI2; PMID 24670043
- BAX (BCL2 associated X, apoptosis regulator): ExTRI2; PMID 29595187, 32167384
- BCL2 (BCL2 apoptosis regulator): ExTRI2 (1 up, 2 down); PMID 33169801, 32174780, 28197382, 32167384
- CASP3 (caspase 3): ExTRI2; PMID 29595187
- CASP9 (caspase 9): ExTRI2; PMID 29595187
- CDH1 (cadherin 1): ExTRI2 (1 up, 1 down); PMID 24041228, 28197382
- CDKN1A (cyclin dependent kinase inhibitor 1A): ExTRI2; PMID 26135667
- CYCS (cytochrome c, somatic): ExTRI2; PMID 29595187
- FIP1L1 (factor interacting with PAPOLA and CPSF1): ExTRI2; PMID 32903598
- FLG (filaggrin): ExTRI2 (1 up, 1 down); PMID 27081264, 31322196
- FOXO1 (forkhead box O1): ExTRI2; PMID 29595187
- FOXO3 (forkhead box O3): ExTRI2; PMID 29595187
- GAB1 (GRB2 associated binding protein 1): ExTRI2 (0 up, 3 down); PMID 33215218
- IL5 (interleukin 5): ExTRI2; PMID 21142608
- MAP1LC3A (microtubule associated protein 1 light chain 3 alpha): ExTRI2; PMID 21971985
- MCL1 (MCL1 apoptosis regulator, BCL2 family member): ExTRI2; PMID 32174780
- PDGFRA (platelet derived growth factor receptor alpha): ExTRI2; PMID 32903598
- SNAI1 (snail family transcriptional repressor 1): ExTRI2; PMID 28197382

Targets with no sign in the literature, given a positive sign by the database's default rules (20):
- ACHE (acetylcholinesterase (Yt blood group)): ExTRI2; PMID 25957996
- TP53BP1 (tumor protein p53 binding protein 1): ExTRI2; PMID 36608459
- MMP14 (matrix metallopeptidase 14): ExTRI2; PMID 20105291
- S100A1 (S100 calcium binding protein A1): ExTRI2; PMID 24855059, 26082935
- MAPK1 (mitogen-activated protein kinase 1): ExTRI2; PMID 32167384
- SYK (spleen associated tyrosine kinase): ExTRI2; PMID 36979814
- MMP8 (matrix metallopeptidase 8): ExTRI2; PMID 29212897
- IRAK4 (interleukin 1 receptor associated kinase 4): ExTRI2; PMID 25957996
- CSF3 (colony stimulating factor 3): ExTRI2; PMID 24776746
- SRC (SRC proto-oncogene, non-receptor tyrosine kinase): ExTRI2; PMID 36979814
- MOK (MOK protein kinase): ExTRI2; PMID 32149126
- CRYAA (crystallin alpha A): ExTRI2; PMID 26717306
- ITGB2 (integrin subunit beta 2): ExTRI2; PMID 9570563
- TIMP3 (TIMP metallopeptidase inhibitor 3): ExTRI2; PMID 20105291
- HSPA9 (heat shock protein family A (Hsp70) member 9): ExTRI2; PMID 26717306
- ABCB1 (ATP binding cassette subfamily B member 1): ExTRI2; PMID 31897118
- HSPA8 (heat shock protein family A (Hsp70) member 8): ExTRI2; PMID 26717306
- COL2A1 (collagen type II alpha 1 chain): ExTRI2; PMID 20105291
- ANXA5 (annexin A5): ExTRI2; PMID 26717306
- CTSK (cathepsin K): ExTRI2; PMID 31605018

Regulator: S100A8 (S100 calcium binding protein A8)
